EC 1.14.99.21: Latia-luciferin monooxygenase (demethylating)

Class: Oxidoreductases (EC 1.-.-.-) > Acting on paired donors, with incorporation or reduction of molecular oxygen. The oxygen incorporated need not be derived from O2 (EC 1.14.-.-) > Miscellaneous (EC 1.14.99.-)
Reaction catalysed:
- Latia luciferin + AH2 + 2 O2 = oxidized Latia luciferin + hnu + formate + A + CO2 + H2O + H(+)
Rhea reactions: Latia luciferin + AH2 + 2 O2 = oxidized Latia luciferin + hnu + formate + A + CO2 + H2O + H(+) (RHEA:12677)
Comments:
- Latia luciferin is (E)-2-methyl-4-(2,6,6-trimethyl-1-cyclohex-1-yl)-1-buten-1-ol formate.
- The reaction possibly involves two enzymes, an oxygenase followed by a monooxygenase for the actual light-emitting step.
